Drug group: Pipemidic acid
KEGG drug group DG00631

## Class
Antibacterial
DG01550  Quinolone
Metabolizing enzyme inhibitor
DG01634  CYP1A2 inhibitor

## Members
D08379  Pipemidic acid (INN)
D01531  Pipemidic acid hydrate (JP17)  <JP>

## Comment
ATC code: J01MB04
